Type: synthetic organic

Targets:
1. WRN RecQ like helicase [WRN] (inhibitor, inhibition; pIC50 6.9; human; PMID 38658751)
2. WRN RecQ like helicase [Wrn] (inhibitor, inhibition; pIC50 7.0; mouse; PMID 38658751)

Ligand: VVD-133214